microRNA: hsa-miR-6129
Species: Homo sapiens
Database: miRTarBase
Content: experimentally tested microRNA to target interactions; genes are those of the organism named

Weak evidence from HITS-CLIP, PMID 19536157 (6):
ATP6V1A, IFRD1, ING5, PRDM12, RRM2, SLC2A8

Weak evidence from HITS-CLIP, PMID 23313552 (4):
ATXN7L3B, CAPZA1, GSN, IFNAR2

Weak evidence from HITS-CLIP, PMID 23706177 (1):
MED28

Weak evidence from HITS-CLIP, PMID 23824327 (7):
NAV1, MORC4, SCIMP, ACTR2, MRM3, OMA1, SLC11A1

Weak evidence from HITS-CLIP, PMID 24906430 (1):
BTBD9

Weak evidence from HITS-CLIP, PMID 27418678 (3):
NKAIN1, ACTC1, ADAMTS17

Weak evidence from PAR-CLIP, PMID 20371350 (16):
- ATP6V1B1 (ATPase H+ transporting V1 subunit B1)
- FMNL3 (formin like 3)
- GOSR1 (golgi SNAP receptor complex member 1)
- GPR173 (G protein-coupled receptor 173)
- HES6 (hes family bHLH transcription factor 6)
- HRH2 (histamine receptor H2)
- LRRC3C (leucine rich repeat containing 3C)
- MED26 (mediator complex subunit 26)
- NCAPH (non-SMC condensin I complex subunit H)
- OTUD7B (OTU deubiquitinase 7B)
- RPH3A (rabphilin 3A)
- RRP7A (ribosomal RNA processing 7 homolog A)
- SAMD14 (sterile alpha motif domain containing 14)
- SLC27A1 (solute carrier family 27 member 1)
- SLC7A5 (solute carrier family 7 member 5)
- TRIM67 (tripartite motif containing 67)

Weak evidence from PAR-CLIP, PMID 21572407 (6):
- DCAF7 (DDB1 and CUL4 associated factor 7)
- NKIRAS2 (NFKB inhibitor interacting Ras like 2)
- RPS6KA5 (ribosomal protein S6 kinase A5)
- TMEM138 (transmembrane protein 138)
- TRAPPC2 (trafficking protein particle complex subunit 2)
- UBXN2B (UBX domain protein 2B)

Weak evidence from PAR-CLIP, PMID 22012620 (5):
AGK, EDA2R, RPRD2, VSTM5, ZNF385A

Weak evidence from PAR-CLIP, PMID 22100165 (10):
- SMOC1 (SPARC related modular calcium binding 1)
- MED30 (mediator complex subunit 30)
- SH3BP5L (SH3 binding domain protein 5 like)
- HDIP1 (HDAC and MIER1 interacting protein 1)
- TCN2 (transcobalamin 2)
- OSBP (oxysterol binding protein)
- SLC25A44 (solute carrier family 25 member 44)
- ZDHHC3 (zDHHC palmitoyltransferase 3)
- CDH7 (cadherin 7)
- RAB6B (RAB6B, member RAS oncogene family)

Weak evidence from PAR-CLIP, PMID 22291592 (3):
DYRK1B, TAGLN, TMEM119

Weak evidence from PAR-CLIP, PMID 23446348 (6):
- POLR2F (RNA polymerase II, I and III subunit F)
- NRF1 (nuclear respiratory factor 1)
- ARL5B (ARF like GTPase 5B)
- TMEM167A (transmembrane protein 167A)
- WBP2 (WW domain binding protein 2)
- UBL4A (ubiquitin like 4A)

Weak evidence from PAR-CLIP, PMID 23592263 (145):
ACTR3B ADD2 AGO2 AIP AK2 ALS2CL ANKHD1-EIF4EBP3 ARF3 ARHGAP31 ARHGEF6 ASB16 ASTN2 ATP2A3 ATP6V1F BCL2L1 C10orf55 C20orf96 CCND2 CD3E CDK14 CHRDL1 CHTF8 CLSTN1 CNBP CNOT6L
CREB3L2 CSTF1 CTDSP2 DCX DLX6 DNLZ DPF1 DUSP7 EIF4EBP3 EN2 ENTPD7 EPB41L1 FAAH FBXO44 FKBP5 G3BP1 GATA6 GATAD2A GCDH GFRA1 GLYR1 GPR107 GRB2 HACE1 HAP1
HDLBP HHIP HLA-A HMGA1 HOXB13 HOXB5 HOXC4 HYOU1 IGFBP4 IL2RB IP6K1 IQSEC2 KCNA5 KCTD2 KHSRP KIAA0513 LINC00598 LINC02691 MAT1A MATCAP1 MIMS1 MLXIP MRE11 MYBL1 MYH14
NAV2 NCOR2 NDUFA5 NFAT5 NFIX NKD1 NLGN2 NOL10 NOVA2 NRG4 NTN1 PARP11 PAX5 PDE4A PEDS1 PEDS1-UBE2V1 PITPNM3 PLEKHG2 PNPLA6 PPFIA3 PRR12 PSMD11 PSME3 RAB5B RAB7A
RARA REXO2 RNF111 RNF157 SFT2D2 SHISAL1 SIX3 SLC22A23 SLC29A1 SLC2A4 SLC35H1 SNU13 SORCS2 SP2 SRCIN1 STARD3 SUGT1 SUMO1 TBC1D25 TJP3 TLE3 TMEM37 TMEM63A TMPRSS5 TNRC6B
TP53 TPM2 TPM3 TRAF6 TSPYL4 TUBB2A UBA1 UBE2S UBE2V1 UBN2 WNT3 YAE1 ZBTB7B ZC3H12B ZNF134 ZNF619 ZNF70 ZNF710 ZNF740 ZXDB

Weak evidence from PAR-CLIP, PMID 23708386 (1):
- UCP2 (uncoupling protein 2)

Weak evidence from PAR-CLIP, PMID 24398324 (10):
ZCCHC3, MAG, CHRM3, HOXC6, CCDC50, SBK1, GIGYF1, CCDC88A, IKBKG, LONRF3

Weak evidence from PAR-CLIP, PMID 26701625 (66):
UBE2D3 ANKRD52 NIBAN2 SH3BP1 LASP1 FOXK1 MLF2 MICOS10-NBL1 PPP1R13L SLC6A17 KMT2D NHERF1 TMEM127 STX1A TMEM51 UNC93B1 SPEF1 LSM2 SEC16A S100A16 SNX11 YWHAZ AP2M1 DUSP14 TUBB
MKNK2 CTDSP1 CEBPB PPP1R9B UBR4 NTSR1 FGFR1 TRAF7 ZC3H7B ARHGAP39 NBL1 HPCAL1 CAPN1 CBX2 PLXNA1 NR1H2 PGAP4 SFN SENP2 MSN SSU72 ELFN2 HS6ST1 BICDL1 HNRNPA0
ECE1 RBM38 NFE2L1 DDR1 TRAPPC10 TK1 SPRY4 SF1 PTPA H1-0 GTF3C1 SRF TRIR OGDH ADGRF2P IST1

Weak evidence from PAR-CLIP, PMID 27292025 (12):
RPL23A, VSTM4, IGSF8, SERPINA1, G6PC3, LNPEP, PHB2, MARVELD1, ZIC2, BROX, SIGLEC10, ARL6IP1
